MAX (MYC associated transcriptional regulator X)
Homo sapiens, PhosphoSitePlus regulatory sites

Protein type: DNA-binding; Transcription factor
UniProt: P61244

Modified sites with a known effect (5):
- S2 phosphorylation: ______MsDNDDIEV | function: activity, inhibited | process: transcription, altered | note: phosphorylation-deficient mutant inhibits transcription more efficiently | PMID 8018564
- S11 phosphorylation: NDDIEVEsDEEQPRF | function: molecular association, regulation; activity, inhibited | process: transcription, altered | other binding: DNA (disrupted) | note: phosphorylation-deficient mutant inhibits transcription more efficiently | PMID 37642402; 8018564
- K66 acetylation: SRAQILDkATEYIQY | domain HLH | function: molecular association, regulation; intracellular localization | process: transcription, induced | protein binding: B-Myc (induced) | other binding: DNA (disrupted) | PMID 17217336
- K153 acetylation: PEEPQSRkKLRMEAS | function: molecular association, regulation; intracellular localization | process: transcription, induced | protein binding: B-Myc (induced) | other binding: DNA (disrupted) | PMID 17217336
- K154 acetylation: EEPQSRKkLRMEAS_ | function: molecular association, regulation; intracellular localization | process: transcription, induced | protein binding: B-Myc (induced) | other binding: DNA (disrupted) | PMID 17217336
